One subsystem of Goffin2010_L_plantarum_Metabolism (BioModels MODEL1011090000), a genome-scale metabolic model of Lactiplantibacillus plantarum: 10 reactions and 21 genes.

1. N Acetylneuraminate lyase, EC 4.1.3.3
   N Acetylneuraminate → N Acetyl D mannosamine + Pyruvate  (cytosol)
   Genes: lp_3568

2. Dihydroxyacetone phosphotransferase, EC 2.7.1.121
   Dihydroxyacetone + Phosphoenolpyruvate → Dihydroxyacetone phosphate + Pyruvate  (cytosol)
   Genes: ((lp_0166 and lp_0169) and lp_0170 and lp_1273 and lp_1274) or ((lp_0168 and lp_0169) and lp_0170 and lp_1273 and lp_1274)

3. Rhamnulose 1 phosphate aldolase, EC 4.1.2.19
   L Rhamnulose 1 phosphate ⇌ Dihydroxyacetone phosphate + L Lactaldehyde  (cytosol)
   Genes: lp_3592

4. deoxyribose phosphate aldolase, EC 4.1.2.4
   2 Deoxy D ribose 5 phosphate → Acetaldehyde + Glyceraldehyde 3 phosphate  (cytosol)
   Genes: lp_0497

5. lactase, EC 3.2.1.108
   H2O + Lactose → D Galactose + D Glucose  (cytosol)
   Genes: lp_3483 and lp_3484

6. mannitol 1 phosphate 5 dehydrogenase, EC 1.1.1.17
   D Mannitol 1 phosphate + NAD+ ⇌ D Fructose 6 phosphate + H + Nicotinamide adenine dinucleotide reduced  (cytosol)
   Genes: lp_0233

7. phosphoglycolate phosphatase, EC 3.1.3.18
   2 Phosphoglycolate + H2O → Glycolate + Phosphate  (cytosol)
   Genes: lp_3544 or lp_1932 or lp_0872

8. ribokinase, EC 2.7.1.15
   ATP + D Ribose → ADP + H + alpha D Ribose 5 phosphate  (cytosol)
   Genes: lp_3660 or lp_0500 or lp_2251

9. L rhamnose isomerase, EC 5.3.1.14
   L Rhamnose ⇌ L Rhamnulose  (cytosol)
   Genes: lp_3593

10. L tartrate dehydratase, EC 4.2.1.32
   L tartarate → H2O + Oxaloacetate  (cytosol)
   Genes: lp_1089 and lp_1090

Genes: lp_3568, lp_0166, lp_0169, lp_0170, lp_1273, lp_1274, lp_0168, lp_0497, lp_3483, lp_3484, lp_0233, lp_3544, lp_1932, lp_0872, lp_3660, lp_0500, lp_2251, lp_3593, lp_3592, lp_1089, lp_1090

Subsystem: Alternate Carbon Metabolism